Reaction: 3alpha,7alpha,12alpha-Trihydroxy-5beta-cholanate <-> H2O + 3alpha,12alpha-Dihydroxy-5beta-chol-6-enoate (SABIO-RK)